RHEA:38231: (9Z)-hexadecen-1-ol + (9Z)-octadecenoyl-CoA = 1-O-(9Z)-hexadecenyl (9Z)-octadecenoate + CoA

Participants:
- (9Z)-hexadecen-1-ol [palmitoleyl alcohol]: CHEBI:75623; formula C16H32O, charge 0; SMILES CCCCCC/C=C\CCCCCCCCO
- (9Z)-octadecenoyl-CoA [oleoyl-CoA(4−)]: CHEBI:57387; formula C39H64N7O17P3S, charge -4; SMILES CCCCCCCC/C=C\CCCCCCCC(=O)SCCNC(=O)CCNC(=O)[C@H](O)C(C)(C)COP(=O)([O-])OP(=O)([O-])OC[C@H]1O[C@@H](n2cnc3c(N)ncnc32)[C@H](O)[C@@H]1OP(=O)([O-])[O-]
- 1-O-(9Z)-hexadecenyl (9Z)-octadecenoate [palmitoleyl oleate]: CHEBI:75624; formula C34H64O2, charge 0; SMILES CCCCCC/C=C\CCCCCCCCOC(=O)CCCCCCC/C=C\CCCCCCCC
- CoA [coenzyme A(4−)]: CHEBI:57287; formula C21H32N7O16P3S, charge -4; SMILES CC(C)(COP(=O)([O-])OP(=O)([O-])OC[C@H]1O[C@@H](n2cnc3c(N)ncnc32)[C@H](O)[C@@H]1OP(=O)([O-])[O-])[C@@H](O)C(=O)NCCC(=O)NCCS
Reaction SMILES (left to right): CCCCCC/C=C\CCCCCCCCO.CCCCCCCC/C=C\CCCCCCCC(=O)SCCNC(=O)CCNC(=O)[C@H](O)C(C)(C)COP(=O)([O-])OP(=O)([O-])OC[C@H]1O[C@@H](N2C=NC3=C2N=CN=C3N)[C@H](O)[C@@H]1OP(=O)([O-])[O-]>>CCCCCC/C=C\CCCCCCCCOC(=O)CCCCCCC/C=C\CCCCCCCC.CC(C)(COP(=O)([O-])OP(=O)([O-])OC[C@H]1O[C@@H](N2C=NC3=C2N=CN=C3N)[C@H](O)[C@@H]1OP(=O)([O-])[O-])[C@@H](O)C(=O)NCCC(=O)NCCS
Status: approved, chemically balanced.
Gene Ontology function: GO:0047196 long-chain-alcohol O-fatty-acyltransferase activity
Specific form of: a long chain fatty alcohol + a fatty acyl-CoA = a long-chain alcohol wax ester + CoA (RHEA:38443)

Enzymes curated in Swiss-Prot (4 proteins, 2 organisms):
- Homo sapiens (Human): AWAT1, Acyl-CoA wax alcohol acyltransferase 1 (Q58HT5; physiological direction left-to-right; experimental; PMID:15671038); AWAT2, Acyl-CoA wax alcohol acyltransferase 2 (Q6E213; physiological direction left-to-right; experimental; PMID:15671038)
- Mus musculus (Mouse): Awat1, Acyl-CoA wax alcohol acyltransferase 1 (A2ADU9; physiological direction left-to-right; by similarity); Awat2, Acyl-CoA wax alcohol acyltransferase 2 (Q6E1M8; by similarity)

Literature: PMID:15671038
